Candidate Homo sapiens genes, from OCR of the figure and alias matching: OLR1, GLG1, LIPA, NOS2, PKM

Caption: a NR8383 macrophages were stimulated or not with Poly (I:C) (5, 10 or 15 µg/mL) (n = 3). Cells were lysed before FASP and LC–MS/MS analysis. MaxQuant and Perseus software were used for the statistical analysis, and a heatmap was generated to show proteins that were significantly different between treated and untreated macrophages. Two clusters are highlighted. b Global pathway analyses of clusters 1 and 2.
Paper: Therapeutic anti-glioma effect of the combined action of PCSK inhibitor with the anti-tumoral factors secreted by Poly (I:C)-stimulated macrophages. Mélanie Rose, et al. Cancer Gene Ther. 2022;29(1):22-36. PMC8761570, F2
Pathway figure: Poly (I:C) induces an immune response by macrophages
